Organism: Saccharomyces cerevisiae (strain ATCC 204508 / S288c) (Baker's yeast)

Member: Mannosyl-oligosaccharide glucosidase, gene CWH41 (YGL027C), UniProt P53008, EC 3.2.1.106
  N(4)-(alpha-D-Glc-(1->2)-alpha-D-Glc-(1->3)-alpha-D-Glc-(1->3)-alpha-D-Man-(1->2)-alpha-D-Man-(1->2)-alpha-D-Man-(1->3)-[alpha-D-Man-(1->2)-alpha-D-Man-(1->3)-[alpha-D-Man-(1->2)-alpha-D-Man-(1->6)]-alpha-D-Man-(1->6)]-beta-D-Man-(1->4)-beta-D-GlcNAc-(1->4)-beta-D-GlcNAc)-L-asparaginyl-[protein] + H2O = N(4)-(alpha-D-Glc-(1->3)-alpha-D-Glc-(1->3)-alpha-D-Man-(1->2)-alpha-D-Man-(1->2)-alpha-D-Man-(1->3)-[alpha-D-Man-(1->2)-alpha-D-Man-(1->3)-[alpha-D-Man-(1->2)-alpha-D-Man-(1->6)]-alpha-D-Man-(1->6)]-beta-D-Man-(1->4)-beta-D-GlcNAc-(1->4)-beta-D-GlcNAc)-L-asparaginyl-[protein] + beta-D-glucose [RHEA:55988] PMID:23536181
  Regulation: Miglitol is an effective inhibitor at 1 mM.
  Location: Endoplasmic reticulum membrane; Single-pass type II membrane protein
  Function: Cleaves the distal alpha 1,2-linked glucose residue from the Glc(3)Man(9)GlcNAc(2) oligosaccharide precursor highly specifically (PubMed:9363442). Seems to play a role in beta-1,6-glucan synthesis (PubMed:8576053).
  Evidence for the pathway: curator inference

Pathway: N-glycan degradation (glycan metabolism) in Saccharomyces cerevisiae (strain ATCC 204508 / S288c) (Baker's yeast).
